Berzins2022 - Crypthecodinium cohnii medium scale model (BioModels MODEL2112300001): Dioxin degradation
Organism: Crypthecodinium cohnii
1 reaction.

1. Acetaldehyde dehydrogenase (acetylating), EC 1.2.1.10
   NAD+ + CoA + Acetaldehyde ⇌ NADH + Acetyl-CoA + H+  (cytoplasm)
   Rhea 23291; KEGG R00228
   Note: Included by getKEGGModelForOrganism (using HMMs)